Reaction class: C1c-C1d:*-O1a:C1a+C1c+C1y-C1a+C1c+C1y
KEGG reaction class RC00706 (atom-type changes at the reaction centre, the different atoms and the matched atoms)

Substrate-product pairs:
  Ecdysone / 20-Hydroxyecdysone
  20alpha,22beta-Dihydroxycholesterol / 22(R)-Hydroxycholesterol

Reactions:
  Ecdysone + Reduced acceptor + Oxygen <=> 20-Hydroxyecdysone + Acceptor + H2O (R02374)
  22(R)-Hydroxycholesterol + Oxygen + 2 Reduced adrenal ferredoxin + 2 H+ <=> 20alpha,22beta-Dihydroxycholesterol + H2O + 2 Oxidized adrenal ferredoxin (R04855)

Pathways:
  Steroid hormone biosynthesis (rn00140)
  Insect hormone biosynthesis (rn00981)
  Metabolic pathways (rn01100)

Orthologs:
  cholesterol monooxygenase (side-chain-cleaving) [EC:1.14.15.6] (K00498)
  ecdysone 20-monooxygenase [EC:1.14.99.22] (K10723)
